Estradiol (part 1 of 14)
Rattus norvegicus, Comparative Toxicogenomics Database, MeSH D004958

Estradiol results in decreased expression of mRNA:
- Aadat, Aass, Abcc1, Abcc2, Abcc3, Abcc5, Abcg1, Abhd5, Abhd8, Acad11, Acap2, Acbd5, Acly, Acmsd, Acot12, Acot13, Acox1, Acox2, Acox3, Acp3, Acsl3, Acsl4, Acsl5, Acss2, Acta1, Acvr1b, Acy1, Ada, Adam19, Adam23, Adam9, Adap2, Adcy1, Adgra3, Adgrg1, Adgrg6, Adh4, Adhfe1, Adm, Adss1, Aebp1, Ago4, Agtpbp1, Ahcy, Aifm3, Aimp2, Akap1, Akr7a3, Aldh1a1, Aldh1l1, Aldoa, Aldoc, Amdhd1, Amigo1, Amotl2, Ampd1, Ankle2, Ankrd17, Ankrd28, Ankrd44, Ankrd50, Ankrd55, Apaf1, Apc, Apcdd1, Apeg3, Apoa2, Apoa5, Apobec1, Apobec2, Apol3l1, Arfgef1, Arfgef2, Arfip2, Arg1, Arhgap36, Arhgap6, Arhgap8, Arhgef26, Arhgef40, Arid2, Ark2n, Arl3, Arln, Bmal1, Art3, Asah1, Asb13, Asb5, Asl, Aspg, Ass1, Atad3a, Atf7, Atm, Atp1b1, Atp1b4, Atp5f1d, Atp5mc3, Atp5mj-ps1, Atp5mk, Atp5po, Atp6v0e2, Atp8a1, Atxn7, Bach1, Baiap2l2, Baz2a, Baz2b, Bbs2, Bche, Bcl3, Bclaf1, Begain, Bet1l, Bex4, Bhlha15, Bicc1, Birc2, Bltp1, Bod1l1, Bola2, Bola3, Borcs7, Brd10, Brwd1, Bst2, C10h17orf75, C20h6orf136, C2h5orf34, Cabcoco1, Cacna1s, Ca3, Card6, Casd1, Casq1, Casq2, Cav3, Cbs, Ccdc134, Ccdc34, Ccdc61, Ccdc77, Ccdc92, Ccl2, Ccl24, Ccpg1, Cd14, Cd163, Cd63 (PMID 32145629)
- Cd9, Cdc42ep4, Cdca7, Cdhr2, Cdk2ap2, Cdkn1c, Cdo1, Cdon, Ceacam1, Cenpe, Cep350, Cep72, Cep89, Cept1, Cgn, Cgrrf1, Chchd10, Chchd4, Chchd6, Chd1l, Chd7, Chdh, Chek2, Chpt1, Ciapin1, Cip2a, Ckmt2, Clcf1, Clec14a, Clint1, Clip1, Cltb, Cluh, Cnih1, Cntf, Cobll1, Comt, Coro6, Cotl1, Cox4i2, Cox6a2, Cox7a2, Cox8b, Cps1, Creb3l1, Creld2, Crem, Cry1, Cryl1, Ctdspl2, Ctps1, Ctsl, Cybb, Cyc1, Cycs, Cyp27a1, Cyp2b1, Cyp2c23, Cyp2j10, Cyp2j4, Cyp3a23-3a1, Cyp4f39, Cyp7a1, Dapk1, Dcaf10, Ddhd1, Ddit4l, Ddx17, Ddx39b, Dennd11, Dennd2d, Dennd4a, Dennd6a, Depp1, Des, Dhodh, Dhtkd1, Diaph1, Diaph3, Dlk1, Dll4, Dmd, Dmxl2, Dnajb11, Dnajb9, Dnajc15, Dock9, Dop1b, Dpyd, Dram2, Dsc2, Dst, Dyrk2, Eci1, Ect2l, Eef1a2, Eef1akmt4, Efna1, Efnb2, Ehhadh, Lbp, Ei24, Eif2a, Eif4a2, Eif4b, Eif4ebp3, Elovl2, Elovl6, Elovl7, Adgrl4, Emp1, Adgre4, Eno1, Eno1-ps6, Eno3, Enpep, Enpp3, Enpp5, Entpd4, Epas1, Epg5, Epop, Erbin, Ercc6l, Erlin2, Esco2, Esyt2, Etfdh, Etnk1, Etv3, Evi5, F2r, Fabp12, Fabp5, Fads6, Otulinl, Fam117b, Fam135a, Fam162a, Fam168a, Spata31f1, Fam98a, Fancb, Fanci, Fastk, Fastkd1, Fat1, Fbp2, Fbxo10, Fbxo21, Fdft1 (PMID 32145629)
- Ffar4, Fgl1, Fhip2a, Fhod1, Fitm1, Fkbpl, Fktn, Flna, Flt1, Flt4, Fmo5, Fmod, Fndc3c1, Foxm1, Foxn3, Frk, Frs2, Fubp3, Fuca2, G6pc1, G6pd, Gaa, Gabarapl1, Gadd45b, Ganc, Gapdh, Gar1, Garem1, Gcdh, Gdf11, Gfer, Gfra1, Ggt1, Gigyf1, Gigyf2, Glg1, Glrx, Gls, Gls2, Glt1d1, Glyat, Glyatl1, Glyatl2, Gnat1, Gng14, Gnl3l, Gnmt, Golgb1, Golim4, Got1, Gpatch4, Gpatch8, Gpc1, Gpc3, Gpi, Gpnmb, Gpr155, Gpr84, Gpt, Gsta3, Gsta6, Gstk1, Gtf2e1, Gtf3c1, Gtf3c4, Gucy2c, Gys1, Gys2, Hal, Hamp, Haus4, Hbe1, Hdac11, Hectd1, Hectd4, Hes6, Hexb, Hhex, Higd1a, Hip1r, Hivep1, Hmgb2, Hnf4g, Hpd, Hpdl, Hps5, Hrc, Hs3st3b1, Hsd11b2, Hsd17b11, Hspa9, Hspb1, Hspe1, Hycc2, Hyou1, Ica1, Cilk1, Ifitm2, Ifitm3, Igf2bp2, Igfbp2, Igfbp3, Igfbp5, Igfbp6, Igsf9, Il17rb, Il1b, Il1r2, Il33, Il6st, Il7r, Impact, Inhbb, Insc, Insig1, Insig2, Insr, Ints1, Ipo4, Drc9, Irs3, Iscu, Isoc2b, Itgav, Itgb1bp2, Itgb3, Itsn2, Ivns1abp, Iyd, Jmjd1c, Kansl3, Kat6b, Khdc4, Kif11, Kif15, Kif1b, Kif20b, Kifc3, Klhl41, Kmt2c, Kmt2d, Kntc1, Krabd3, Krt1, Krt18, Krt19, Krt23, Ksr2, Kyat3, Lancl1, Larp1b (PMID 32145629)
- Ldhb, Lig1, Limk2, Lims2, Lin37, Liph, Litaf, Lnx2, Lpcat3, Lpgat1, Lpl, Lrp11, Lrp6, Lrrc59, Lyar, Lyst, Lzts3, Mab21l3, Macf1, Man2a1, Map1s, Map3k15, Mapk8ip3, Mapkapk2, Marveld1, Mb, Mbtd1, Mbtps2, Mcrip2, Mdc1, Mdh1, Me1, Med1, Med13, Mef2c, Mfap3, Mia2, Mia3, Mier3, Miga2, Mk1, Mrtfb, Mlf1, Afdn, Mllt6, Mlxipl, Mmd2, Mmp9, Mmrn1, Mms22l, Mob3b, Mpi, Mreg, Mrm3, Mroh1, Mrpl12, Mrpl38, Mrps2, Mrs2, Mrto4, Ms4a4a, Msln, Mtdh, Mtfp1, Mthfd1, Mybpc1, Mybpc2, Myc, Mycbp2, Myh1, Myh10, Myh14, Myh2, Myh3, Myh8, Myl3, Myl6b, Myl11, Myo1b, Myom1, Myom2, Myoz1, Myoz2, Mypn, Naaladl1, Nags, Nat10, Ncapd2, Ncdn, mt-Nd2, mt-Nd5, Ndc80, Ndufaf4, Ndufaf8, Ndufb5, Ndufb7, Ndufb8, Ndufs7, Nectin2, Nedd8, Nfat5, Nfkbiz, Ngp, Nhp2, Nktr, Nme2, Nnat, Noc4l, Nol10, Nol9, Nolc1, Npas2, Npdc1, Npy, Nr2c2, Nrbp2, Nrp1, Nrp2, Nsd1, Nsl1, Nt5dc2, Nt5dc3, Nucb2, Nudt12, Nudt4, Oasl, Oat, Odc1, Ogt, Olfm4, Orm1, Osgin1, Otud1, Otud4, Oxnad1, P2ry13, Pah, Panx2, Paox, Parp1, Parp16, Parvb, Pbrm1, Pcf11, Pcm1, Pcmtd2, Pcnx1, Pcyox1, Pde3b, Pde4dip (PMID 32145629)
- Pde5a, Pde6c, Pdlim5, Pdpk1, Pdpr, Pdss1, Pdzd8, Pdzrn3, Peak1, Peg3, Peli2, Per2, Perp, Pfkfb1, Pgam1, Pgam2, Pgk1, Pglyrp1, Pgpep1, Pgrmc1, Phaf1, Phldb2, Phtf2, Pi4k2a, Pigr, Pik3c2g, Pik3cb, Pink1, Pinx1, Pja2, Pkd2, Pkdcc, Pkm, Pkmyt1, Pkp4, Pla2g1b, Pla2g4b, Plcxd2, Plekha6, Plekho2, Plk2, Plp2, Plscr2, Pnisr, Pnn, Pnpla2, Pnpla5, Pnpla7, Poc1a, Podxl, Pole, Polr1c, Polr1e, Polr3a, Pop1, Popdc2, Porcn, Ppa1, Ppan, Plpp3, Ppard, Ppif, Ppm1k, Ppp1r12b, Ppp1r14a, Ppp1r16b, Ppp1r1a, Ppp1r3g, Ppp2r2b, Ppp2r3a, Pptc7, Prdm9, Prex1, Prex2, Prickle3, Prim1, Prkar1b, Prkar2a, Prkcz, Prodh1, Plpbp, Prpf39, Prph, Prr14l, Prr3, Prr32, Prrc2b, Prrc2c, Prrg1, Prrg4, Psmd14, Pter, Ptk6, Ptprb, Ptprj, Ptprn, Ptprz1, Pygm, Qdpr, Qser1, Rab11fip2, Rab3d, Rab5if, Ralgapa1, Ralgapa2, Ralgds, Rangrf, Rapgef5, Rapgef6, Rb1cc1, Rbl2, Rbm33, Rbm41, Rbms1, Rbp2, Rcbtb1, Reep6, Resf1, Retsat, Rfx7, Rgs16, Rgs2, Rhobtb3, Rhot2, Ric1, Rictor, Rida, Rilp, Rnd2, Rnf13, Rnf144a, Rnf38, Rnf44, Rock2, Rorc, Ros1, Rplp2, Rprd2, Rps2-ps10, Rps6, Rps9, Rrp12, Rrp15, Rrp9, Rsrp1, Rtn2, Rtn4rl1, Rup2, Ruvbl2, Rxra (PMID 32145629)
- Safb, Samd11, Samm50, Sardh, Sarm1, Sat1, Scaper, Scd, Scn1b, Scn4b, Sdf2l1, Sdsl, Sec14l4, Sec16a, Seh1l, Sel1l3, Selenbp1, Selenoi, Senp7, Serpina3c, Serpina5, Sesn2, Set, Setd1b, Setd2, Setd7, Setx, Sf3b1, Sft2d2, Sfxn2, Sgk2, Sgpp1, Sh2d4a, Sh3bp2, Sh3bp5, Shank3, Shcbp1, Shroom3, Sidt1, Siglecf, Sik3, Simc1, Sirt3, Slc16a10, Slc16a11, Slc20a1, Slc22a5, Slc23a3, Slc25a19, Slc25a28, Slc25a3, Slc25a34, Slc25a4, Slc25a48, Slc27a2, Slc2a4, Slc35e2b, Slc36a2, Slc36a4, Slc38a6, Slc39a4, Slc44a1, Slc45a3, Slc7a4, Slc7a8, Slco1a4, Slfn5, Slk, Slmap, Sln, Smc2, Smc4, Smg1, Smn1, Smoc1, Smpx, Smyd2, Snapc4, Snhg11, Snx11, Snx13, Snx14, Sos1, Sox18, Sp4, Spag9, Sparcl1, Spcs3, Spen, Spring1, Sprtn, Spsb3, Sptbn1, Srms, Srpk2, Ssh2, Ssr4, Steap2, Steap3, Strn, Suclg2, Sulf2, Sult1b1, Sult1c3, Suox, Susd6, Suv39h1-ps1, Syde2, Synpo2, Taf1b, Taf1c, Tbc1d15, Tbc1d4, Tcea3, Tcim, Tdo2, Tet2, Tex12, Tex36, Tff3, Tgfbr3, Thbs1, Thoc2, Thop1, Thrap3, Tigar, Timeless, Timm10, Timm9, Timp4, Tkt, Tlr3, Tlr5, Tm7sf2, Tmcc3, Tmed3, Tmem176a, Tmem182, Tmem38a, Tmem50b, Tmf1, Tmsb10, Tmt1a, Tmt1b, Tmx3, Tnfaip8l1, Tnip2, Tnks, Tnnc1, Tnni1 (PMID 32145629)
- Tnrc6a, Tns3, Tomm40, Tomm5-ps1, Top2a, Tpi1, Tpm3, Tpmt, Tppp3, Tpst1, Traf4, Trim25, Trim54, Trim72, Trmt6, Troap, Trpm2, Trpm4, Tsen54, Tspan12, Tsx, Ttc3, Ttpa, Tubb2b, Tubg1, Tulp4, Twf1, Twnk, Txlnb, Txndc11, Txndc16, Txnip, Ubc, Ubd, Ube4b, Ugdh, Ugp2, Ugt1a3, Ugt2b15, Ugt2b35, Ugt2b37, Uhmk1l1, Uhrf1, Uox, Upf2, Upk1b, Uqcrb, Uqcrh, Uroc1, Usp36, Usp9x, Uvrag, Vars1, Vezf1, Vnn1, Vps13d, Vps37b, Vrk1, Vwa8, Wasl, Wbp1l, Wdfy2, Wdr12, Wdr13, Wdr90, Wdr91, Wnt4, Wsb1, Wwc3, Wwp1, Xbp1, Xdh, Xkr5, Xpc, Xpo5, Xpr1, Yme1l1, Ypel2, Zbtb10, Zbtb34, Zbtb38, Zbtb4, Zbtb43, Zbtb48, Zc3h8, Tut4, Zdhhc23, Zfand2a, Zfp106, Zbtb35, Zfp142, Zfp236, Zfp275, Zfp280c, Zfp281, Zfp318, Zfp346, Zfp385b, Zfp609, Zfx, Zfyve16, Zkscan1, Zmiz1, Zmynd12, Znrd2, Zscan26, Zswim7, Zzef1 (PMID 32145629)
- Acrbp, Adam1a, Adamdec1, Adh7, Akap8l, Aplf, Arhgap33, Atxn2l, Bco2, Cacybp, Ca12, Ca6, Ccdc142, Ccnl1, Ccnl2, Cdkn1a, Ces2e, Chrd, Chrne, Clk1, Clk3, Clk4, Col27a1, Cox7c, Cpa4, Cpap, Cpsf7, Cpt1b, Crat, Cyp3a9, Cyp4v3, Dennd4b, Dgka, Dgkq, Eml5, Fam13b, Fam193b, Fnbp4, G0s2, Ggct, Hjurp, Hnrnph1, Hnrnph3, Hsp90aa1, Il18, Inhba, Iqub, Kmt5c, Lat, Leng8, Lgalsl, Lime1, Lingo4, Lpar6, Luc7l1, Luc7l2, Luc7l3, Micu3, Naa16, Ndufa1, Nmnat1, Noct, Nr1i3, Nxf1, Olr35, Olr59, Pabpn1, Paxbp1, Pex11a, Phf8, Pnrc1, Ppp1r3c, Proser3, Prpf3, Prpf38b, Prss53, Ptprf, Pwwp2a, Rasd1, Rbm25, Resp18, Rev1, Rfx6, Rmi1, RT1-CE4, Slc13a4, Slc25a27, Slc26a6, Slc37a2, Slfn9, Slx4, Snrnp70, Spag8, Spink1l, Spsb4, Srek1, Srsf11, Srsf6, Stac3, Stx16, Tfrc, Timm8b, Tle2, Tmem25, Tmem256, Tmem33, Tmpo, Tnfrsf25, Tnfsf13, Tpcn2, Tsku, Tuba4a, Tubb2a, Vegfa, Wfdc21, Zbtb21, Zc3h7a, Zcchc7, Zfp386, Zfp420, Zfp612, Zfp692, Zfp775, Zmym6, Zmynd10 (PMID 35192832)
- Aff4, Ago2, Akap10, Akap9, Ankrd12, Arc, Ash1l, Atrx, Auts2, Bhlhe40, Bmpr2, Brinp2, Cacnb4, Ccnt2, Celf2, Cfb, Cldnd1, Clstn2, Coil, Crebbp, Crim1, Egfr, Enc1, Etv1, Ewsr1, Farp1, Fbxo46, Flnb, Galnt1, Gna11, Gpt2, Grin2a, Grm5, Hdlbp, Hnrnpa1, Homer1, Hook3, Igf1r, Isg15, Kat6a, Kif1a, Kif3c, Kmt2e, L3mbtl3, Lgals3bp, Lin7a, Lpin1, Maf, Maoa, Mdm4, Mx2, Myl12b, Myo10, Nectin1, Negr1, Nr4a1, Nrg1, Nsd3, Palm2akap2, Pbx1, Pi4kb, Ppargc1b, Ppp3ca, Prkaa2, Prkcb, Pus7, Rbm14, Rcor1, Rgs7, RT1-CE16, Rt1-ec2, Ryr2, Sgcb, Slc4a4, Spred1, Spred2, Srrm1, Tbl1xr1, Tcf4, Tgfb2, Tmod2, Tpr, Tram1, Uba5, Zeb2, Zfp212, Zfp422, Zfp655, Zswim6 (PMID 20068009)
- Abcb1a, Actn2, Ankrd6, Asgr2, Atp1a2, C2cd4d, Cacna1d, Cyp4b1, Emid1, Gfra2, Gfra3, Gstm7, Gulo, Htr1b, Ihh, Kcna2, Lamc3, Lgr5, Lrp2, Mt2, Pm20d1, Ptpru, Rims1, Sfrp2, Sprn, Srgap3, Tnnc2, Unc45b, Wif1, Wnk2 (PMID 26945725)
- Cyp1b1, Cyp2d1, Cyp2d2, Gstm1, Gstm2, Gstp1, Gstt2, Gstt3, Hgf, Met, Sts, Sult1a1 (PMID 31119341)
- Acaca, Cebpa, Fasn, Scd, Srebf1 (PMID 26164745)
- Cav1, H1f6, Prm2, Tjp1, Tnp2 (PMID 27174447)
- Ptger1, Ptger2, Ptger3, Ptger4, Ptgfr (PMID 22257560)
- Aox1, Fmo1, Nqo1, Ogg1 (PMID 24894866)
- Aqp1, Aqp5, Clu, Pgr (PMID 20381596)
- Arnt, Arnt2, Cyp1a1, Mt1a (PMID 22127542)
- Cat, Gstm3, Hibadh, Krt8 (PMID 17522070)
- Cyp17a1, Hsd17b3, Star, Tspo (PMID 20144698)
- Gck, Hnf1a, Pdx1, Slc2a2 (PMID 22946080)
- Gli1, Gli3, Ptch1, Shh (PMID 15328011)
- Cga, Gnrhr, Lhb (PMID 16522720)
- Bmp7, Fgf10 (PMID 15680359)
- Calcrl, Ramp1 (PMID 15469997)
- Cidec, Maob (PMID 21966433)
- Cyp11a1, Hsd3b1 (PMID 16311018)
- Ereg, Sult1e1 (PMID 23209616)
- Esr1, Esr2 (PMID 12008023)
- Slco1a1, Slco1a8 (PMID 11879818)
- Abcb11 (PMID 12135489)
- Ahr (PMID 16614383)
- Aqp9 (PMID 22114114)
- Arpc1b (PMID 19095743)
- Bcl2 (PMID 38166460)
- Bnip2 (PMID 10715586)
- Cebpd (PMID 21980073)
- Cyp19a1 (PMID 18191889)
- Esrra (PMID 15458797)
- Fhl1 (PMID 20149813)
- Kcnma1 (PMID 16102753)
- Kiss1 (PMID 25008887)
- Nfe2l2 (PMID 23492819)
- Nos2 (PMID 17053178)
- Pdyn (PMID 7895668)
- Prl (PMID 22785235)
- Pten (PMID 16954335)
- Rassf1 (PMID 20008439)
- Retn (PMID 26372666)
- Rgs9 (PMID 15640770)
- Sod3 (PMID 23027624)
- Tff1 (PMID 20186393)
- Tgfb1 (PMID 15618244)
- Tgfbr2 (PMID 7585526)
- Thra (PMID 7684602)

Estradiol results in increased expression of mRNA:
- Aacs, Aadac, Aars1, Abca1, Abcb7, Abcc9, Abcd2, Abcg3, Abhd2, Abi3, Acad10, Acat1, Acot8, Actg2, Actr3b, Adam10, Adamts2, Adamts7, Adamtsl4, Adcy3, Add2, Adgre1, Adissp, Tle5, Afg1l, Afm, Afp, Agr2, Agt, Agtr1a, Ahsp, Ak4, Akr1b7, Akr1c12, Alad, Alas2, Alcam, Aldh18a1, Aldh1b1, Aldh1l2, Alox15, Alyref, Amd1, Amotl1, Amy1, Anapc15, Angptl3, Angptl8, Ankh, Anp32b, Anpep, Anxa13, Ap2s1, Apoa4, Apoc3, Apold1, Appl2, Aqp1, Arfgap3, Arl6ip1, Arpc5l, Asap3, Asgr2, Asns, Atf4, Atf5, Atg4d, Atl2, Atp11c, Atp7b, Atrn, Atxn1, Avpr1a, Axin2, Axl, Babam1, Bacc1, Bach2, Bag4, Baiap2l1, Bak1, Bax, Bckdk, Bcl2l15, Bcl6b, Bco1, Bdh1, Bhlhe40, Bhmt2, Birc6, Blm, Bmp2, Bmp5, Bnip3l, Borcs8, Brk1, Btg1, Btg2, Btnl10, C1galt1, C1h11orf24, C1qtnf1, C1r, C5h1orf174, C6, C7, C8a, Ca1, Cald1, Capg, Ca2, Ca8, Cars1, Casp12, Cbr3, Ccdc124, Ccdc141, Ccdc146, Ccdc167, Ccdc28a, Ccdc50, Ccdc97, Ccl21, Ccl6, Noct, Cd109, Cd1d1, Cd276, Cd2ap, Cd52, Cd5l, Cdc6, Cdh11, Cdh17, Cdh2, Cdh5, Cdk2ap1, Cdkn3, Cdr2, Cebpa, Cebpb, Cenpa, Cenpm, Ces1c, Ces2a, Ces2h, Cesl1, Cfh, Cfhr4, Cfl1 (PMID 32145629)
- Chac1, Chaf1a, Chic2, Chid1, Chrna2, Chst13, Cib1, Ckap4, Ckb, Clca4, Cldn1, Cldn14, Clk1, Clmn, Cmc2, Coa4, Col14a1, Col1a1, Col6a2, Cope, Copg2, Coq10b, Cp, Cpeb2, Cpn2, Cpox, Cpq, Crip2, Crot, Csad, Csnk2b, Csrnp1, Csrp2, Ccn2, Ctsc, Cux2, Cxcl12, Cxcl13, Cyb5r3, Cyp2c13, Cyp2c22, Cyp2d2, Cyp2d5, Cyp4a2, Cyp4f1, Cyp4f6, Ccn1, Czib, Dad1, Dag1, Dazap1, Dbp, Dcakd, Dck, Dcps, Ddit4, Decr1, Defb1, Depdc7, Dexi, Dgat2, Dipk2a, Dmtn, Dnaaf9, Dnajc12, Dnajc22, Dock4, Dpp4, Dpys, Dram1, Dtymk, Dusp1, Dusp6, Dynll1, E2f4, Eef2k, Ehbp1, Ehbp1l1, Eln, Elovl5, Emb, Emilin1, Emp3, Enc1, Enkd1, Enkur, Enpp1, Enpp2, Epb41l4b, Epb42, Epha2, Epm2aip1, Erp29, Eva1a, Eva1b, Exo1, Exosc6, Extl1, F13b, F3, Faah, Fabp1, Fabp2, Fabp4, Fabp7, Fam110d, Fam117a, Niban1, Fhip1a, Fam167b, Fam184a, Fam185a, Atosa, Shld2, Tent5a, Cyria, Sinhcaf, Pimreg, Dipk1a, Dipk1c, Fam72a, Fam89a, Fam89b, Fbln1, Fbln5, Fcgbp, Fech, Fgf21, Fgfr4, Fgfrl1, Fggy, Fignl1, Fkbp4, Fkbp5, Fmo1, Fmo3, Fndc3a, Fntb, Foxa3, Foxn2, Foxp1, Frmd4b, Fut1, Fut8, Fzd8, Fzr1, G0s2, Gadd45a, Galm, Gamt (PMID 32145629)
- Gas6, Gatb, Gcgr, Gckr, Gclm, Gdf2, Gem, Gfap, Gk, Gkap1, Glce, Glrx5, Gltpd2, Glul, Gmnn, Gnb2, Gne, Gpatch2, Gpd1, Gpr146, Gpr4, Adgrv1, Gprin3, Gpx1, Gramd2b, Grb7, Gria3, Gse1, Gss, Gsta4, Gstp3, Gypc, H1f10, H2az1, H4c8, Habp2, Hao1, Harbi1, Hat1, HBA1, Hba-a2, Hbb-b1, Hbb-bs, Hbegf, Hdhd3, Heph, Herpud1, Hgf, Hic2, Hipk2, Hist1h2bq, Hist3h2ba, Hk1, Hmbs, Hmgcr, Hmgn2-ps4, Jpt1, Hnrnpab, Hpf1, Hrg, Hsd11b1, Hsd17b12, Hsdl2, Hsph1, Hypk, Icam4, Icoslg, Ier2, Ier3, Ifit1bl, Ifrd1, Ifrd2, Igf2, Igf2bp3, Igfals, Igfbp7, Igsf10, Il1a, Il1rap, Inhbc, Inhbe, Inpp5k, Ints10, Ints3, Irf2bp1, Islr, Itga1, Itih2, Jade1, Junb, Kcnn4, Kdm6b, Kel, Kif12, Kif23, Klf1, Klf10, Klf11, Klf16, Klf2, Klhl28, Klkb1, Klrg1, Krtcap2, Lama3, Laptm4b, Lbh, Lcat, Lclat1, Lcmt1, Ldlr, Lect2, Lgals1, Lgals3bp, Lgals4, Lgals5, Lilrb3, Lmna, Loxl1, Lrp4, Lrp5, Lrrc17, Lsm2, Lsm3, Lsm4, Lsr, Ltbp4, Ltn1, Ly6e, Ly75, Lyl1, Lynx1, Lypd8, Lysmd2, Mad2l2, Mafb, Maff, Mal2, Man1a1, Maoa, Maob, Map3k13, Marcksl1, Marco, Mat2al1, Mbd3, Mcm10, Mcm2, Mcm4, Mcrip1 (PMID 32145629)
- Mdk, Me2, Mertk, Metrn, Mfap2, Mfap4, Mgat4b, Mgst3, Mien1, Mis18a, Mmp11, Mmp15, Mmp2, Mmp23, Mogat2, Mogat3, Mov10, Mpdz, Mrc1, Mrpl37, Mrpl4, Mrpl48, Mrps12, Mrps21, Msmo1, Msra, Mt1a, Mt2, Mthfd2, Mtr, Mtss1, Mvd, Mybl2, Cops9, Myl9, Mylk2, N4bp2l1, Nabp1, Nampt, Nans, Narf, Nasp, Nceh1, Ncoa4, Ndufa11, Nedd9, Nelfb, Nenf, Net1, Nfe2, Nfil3, Nfkbia, Ngfr, Nid2, Nit2, Nme3, Nmi, Nmral1, Nnmt, Notch2, Npc1, Nptn, Nr1d1, Nr1i3, Nr2f6, Nr4a2, Nrep, Nsdhl, Nt5e, Nup43, Nup85, Nupr1, Nxt1, Oaf, Oaz1, Olfml2a, Onecut2, Or9s13, Orc1, Orc6, Ostc, Otub2, Oxct1, P2rx7, P2ry12, P4ha1, Pald1, Palmd, Paqr3, Paqr7, Paqr9, Pard3, Pard3b, Parp4, Pbdc1, Pbx3, Pc, Pcbd1, Pck1, Pcolce, Pcolce2, Pcp4l1, Pcsk6, Pctp, Pdk2, Pdxp, Pdzd4, Pea15, Pemt, Pgp, Phkb, Phlda3, Phospho1, Pias1, Pign, Pigu, Pih1d1, Pik3r1, Pkhd1l1, Pklr, Pla2g12b, Pla2g4a, Pla2r1, Plac9, Plekha4, Plekhb1, Plekho1, Plin2, Plin3, Plxnc1, Pmm2, Pola2, Pole2, Pon3, Pop7, Ppdpf, Ppfibp2, Ppia, Ppil1, Ppip5k2, Ppm1g, Ppox, Ppp1r3b, Ppp3ca, Ppp4c, Prdx2, Prdx4, Prkab1, Prkd3, Prnp (PMID 32145629)
- Proser2, Prpf38a, Prr15, Prxl2b, Psat1, Psd3, Psmb10, Psmb9, Psmg1, Psph, Psrc1, Ptgfr, Pth1r, Ptms, Ptpa, Ptprf, Pts, Nectin3, Pxmp4, Pycr2, Qpct, Rab15, Rab30, Rabep1, Rad21, Rad23a, Rad51d, Ran, Ranbp1l1, Rangap1, Raph1, Rarres2, Rasal1, Rasl11b, Rassf1, Rassf7, Rassf8, Rbm38, Rbm47, Rc3h2, Rcan1, Rcn3, Rdh5, Reck, Reep5, Reg4, Rem2, Rexo2, Rgcc, RGD1559600, Rgn, Rgs1, Rgs5, Rhbdd3, Rhd, Rhob, Rhpn2, Ribc1, Ripk3, Ripk4, Rmdn2, Rnase1, Rnase1l2, Rnasek, Rnf139, Rnf141, Rnf144b, Rnf43, Rnps1, Rogdi, Rpa2, Rpa3, Rpl22l1, Rpl39l1, Rpp21, Rps27l, RT1-Ba, RT1-Da, RT1-N3, RT1-S3, Rtn4rl2, Rxrg, S100a16, Sall1, Scand1, Scarb2, Scnn1a, Scrn3, Sdc4, Sec22b, Sec24a, Sec61b, Sectm1a, Sema3d, Selenow, Serf2, Serpina3m, Serpina3n, Serpina4, Serpina7, Serpinb9b, Serpinh1, Sertad1, Sf3a2, Sgk1, Sgms1, Sh3bgrl, Sh3bgrl3, Sh3d19, Sh3gl3, Shisa3, Shkbp1, Sigirr, Ska2, Skil, Skp2, Slbp, Slc13a3, Slc13a4, Slc16a1, Slc16a2, Slc16a4, Slc16a7, Slc17a2, Slc17a3, Slc17a4, Slc19a2, Slc1a2, Slc1a4, Slc1a5, Slc22a23, Slc25a12, Slc25a25, Slc25a32, Slc25a39, Slc25a45, Slc25a47, Slc28a2, Slc2a5, Slc30a1, Slc34a2, Slc35f6, Slc35g1, Slc37a4, Slc38a5, Slc39a5, Slc41a2, Slc41a3, Slc46a3, Slc50a1 (PMID 32145629)
- Slc66a2, Slc6a13, Slc6a9, Slc7a1, Slc7a5, Slco1a1, Smad7, Smdt1, Smg9, Smim3, Smoc2, Smox, Smtn, Snrnp25, Snrpc, Soat2, Sorl1, Sowahb, Sox5, Sp5, Spcs1, Sphk1, Spint1, Spp2, Spr, Spry1, Spry4, Spta1, Sqle, Srd5a1, Srd5a3, Srebf2, Srpx, Srsf5, Ssbp4, Ssr1, Ssr2, St3gal1, St3gal6, St8sia3, Stard4, Stat1, Stat3, Stbd1, Stmp1, Stradb, Sult1c2a, Sult1c2al1, Sult2a2, Sypl1, Syt12, Tagln, Taldo1, Tarbp2, Tas1r1, Tasl, Tbc1d8b, Elob, Tdrp, Tecr, Tef, Tff2, Tgfb1i1, Tgfbi, Tgm2, Thbd, Thbs2, Thbs4, Timm13, Timmdc1, Tkfc, Tm4sf20, Tmc3, Tmem14c, Tmem160, Tmem178a, Tmem200b, Tmem220, Tmem222, Tmem238, Tmem64, Tmem86b, Tmprss3, Tmtc4, Tmx4, Tnfrsf11b, Tob1, Tob2, Tom1, Tomm34, Tomm6, Tonsl, Topbp1, Tp53inp2, Tradd, Traf2, Trappc4, TRBC2, Trem3, Trib1, Trib3, Trim47, Trim59, Trio, Trip11, Triqk, Tsc22d1, Tsen15, Ubac1, Ucp2, Ugt2b34, UGT2B17, Ugt2b34l1, Ulk2, Uqcrq, Urah, Urod, Usp38, Vcpip1, Vcpkmt, Vil1, Vill, Vim, Vipr1, Vopp1, Vwa1, Wfdc1, Wnt2, Wwc1, Xiap, Xist, Xkr9, Yars1, Ybx3, Ypel3, Zbtb44, Zcchc12, Zdhhc2, Zfhx2, Zfp189, Zfp217, Zfp36, Zfp36l2, Zfp385a, Znrf2 (PMID 32145629)
- Ablim3, Adcy9, Amdhd1, Angptl2, Ankfy1, Arhgef3, Cpt1a, Cxcl10, Cyp8b1, Deptor, Dlc1, Dpy19l3, Dtx3l, Egfr, Erbb3, Esm1, Exph5, Extl3, Flt4, Fnip2, Foxo3, Gbp2, Gbp7, Gnmt, Hk3, Hnf4a, Ifit3, Igtp, Irf7, Itgal, Klf9, Lratd2, Lrba, Mx1, Myo7a, Ndst1, Nfix, Nlrc5, Nr1d2, Nrp1, Oit3, Pink1, Pml, Polg, Ppp2r2b, Rcc2, Rxra, Sds, Siglec1, Slc25a30, Stab2, Tap1, Tbc1d5, Tbcel, Tgfbr2, Tgfbr3, Tnrc18, Tom1l2, Ube3b, Upp2, Usp18, Wdtc1, Zfp496 (PMID 35192832)
- Adgrf5, Adora2a, Ank1, Anp32a, Apba1, Arpc4, Ascl1, Bex3, Cacna1g, Cacng8, Camk2a, Cartpt, Cdc23, Cebpg, Cldn11, Clic4, Cntfr, Ddc, Drg1, Fbxl19, Fbxo10, Gpr12, Hba-a1, Hspa4, Htr2c, Max, Mcam, Mobp, Ncoa3, Nts, Pafah1b1, Ppp1r14a, Ppp1r1b, Psd, Rab5c, Rdx, Rgs9, Shisa4, Six3, Ssr3, Stk32c, Tpm3, Vof16 (PMID 20068009)
- Amtn, Ccl11, Clca1, Clec2d, Csn3, Cuzd1, Fam3b, Galr3, Gjb2, Gp2, Igfbp2, Kap, Lipf, Lpo, Mir21, Mmp20, Mmp7, Noxo1, Olfm4, Padi1, Plet1, Rbp2, Reg3b, Reg3g, S100a8, S100a9, Scgb1a1, Tmc5, Tmprss11g (PMID 26945725)
- Adipoq, Atxn3, Ccl7, Cd55, Clstn2, Dlg3, Emp1, Gabrp, Igsf6, Itgae, Itih4, Ldha, Marcks, Msmb, Muc4, Oxt, Resp18, Rpn2, S100a6, Sez6, Slc6a20a, Slpi, Src, Tank (PMID 17010207)
- Cyp1a1, Cyp1a2, Gclc, Gdf15, Gsta5, Hsd17b1, Hsd17b2, Mt1a, Nqo1, Ptgs2, Ugt1a1, Ugt1a2, Wnt4, Wnt5a (PMID 31119341)
- Aldoa, Apex1, Cyp2d3, Ddit3, Lpl, Nfkbib, Odc1, Ptma, Spin2b, Tp53, Ttr (PMID 17522070)
- Aqp5, Areg, Csn2, Kif11, Kif18a, Kif2c, Prlr, Top2a, Wap (PMID 26372666)
- Crp, F2, F7, Fga, Fgb, Plat, Plg, Serpine1 (PMID 20838740)
- Cyp19a1, Hsf2, Ovol1, Rb1, Vldlr (PMID 36931579)
- Akt1, Gnrh1, Mtor, Pik3cg (PMID 31212184)
- Birc5, Ccnb1, Ccnb2, Ccnd1 (PMID 21980073)
- Bdnf, Il10, Il6 (PMID 29425760)
- Cish, Socs1, Socs3 (PMID 18162529)
- Fos, Jun, Myc (PMID 2118345)
- Prl, Tgfa, Tgfb1 (PMID 11498938)
- Aqp2, Aqp7 (PMID 28341573)
- Aqp3, Mki67 (PMID 20381596)
- Cyp2b1, Cyp2b2 (PMID 7513451)
- Drd1, Drd2 (PMID 12008023)
- Esr1, S100g (PMID 12062901)
- Hpgd, Oxtr (PMID 23664861)
- Slc9a2, Slc9a4 (PMID 23509787)
- Sod2, Sod3 (PMID 12816884)
- Adm2 (PMID 16002435)
- Adra1b (PMID 18480251)
- AGTR1 (PMID 17021606)
- Agtr2 (PMID 18388195)
- Aldh1a1 (PMID 25543096)
- Amh (PMID 29055809)
- Aqp9 (PMID 17026757)
- Ar (PMID 16311018)
- Bglap (PMID 16964405)
- C3 (PMID 11086226)
- Ccnd3 (PMID 24236210)
- Cyp1b1 (PMID 8674863)
- Cyp2c11 (PMID 11553364)
- Cyp3a23-3a1 (PMID 10707959)
- Dmbt1 (PMID 15564322)
- Egr1 (PMID 1717835)
- Esr2 (PMID 15458797)
- Esrra (PMID 12193582)
- Ezh2 (PMID 25088689)
- Faslg (PMID 15545282)
- Gdnf (PMID 15893467)
- Gh1 (PMID 15240998)
- Gper1 (PMID 27174447)
- Gsta2 (PMID 22127542)
- Hif1a (PMID 32228192)
- HOTAIR (PMID 24533973)
- Hoxb9 (PMID 27182052)
- Hsd17b7 (PMID 9231770)
- Hsd3b1 (PMID 35700937)
- Hspb1 (PMID 32668270)
- Htr1a (PMID 22265196)
- Igf1 (PMID 15979666)
- Igf1r (PMID 16522720)
- Ihh (PMID 20232216)
- Ins2 (PMID 18446233)
- Kitlg (PMID 22777679)
- Lcn2 (PMID 15456929)
- Lep (PMID 26164745)
- Mir93 (PMID 23492819)
- Nos3 (PMID 11779577)
- Nppa (PMID 19111554)
- Pcna (PMID 16557470)
- Pde4d (PMID 16740699)
- Penk (PMID 11474214)
- Per1 (PMID 17761890)
- Pgr (PMID 10397250)
- Ppargc1a (PMID 23056435)
- Rab27a (PMID 22946080)
- Ramp3 (PMID 20631002)
- Sdc3 (PMID 11024013)
- Slc1a3 (PMID 19453300)
- Slc22a19 (PMID 20865662)
- Slc22a7 (PMID 11879818)
- Slc24a3 (PMID 21104767)
- Slc6a4 (PMID 18650020)
- Sprr1b (PMID 15458795)
- Star (PMID 35871495)
- Tph2 (PMID 21382399)
- Vip (PMID 22009726)

Estradiol affects the expression of mRNA:
- A1bg, A1cf, A2m, Aaas, Aarsd1, Abca6, Abcb11, Abcg5, Abcg8, Ablim3, Acacb, Acadsb, Acat2, Acer2, Acnat2, Acot5, Acsm2, Acsm5, Acss3, Adamts1, Adamtsl2, Coq8a, Adcy10, Adh6, Gpat3, Akr1d1, Aldh8a1, Alg10, Amot, Ankfy1, Ankrd37, Anxa2, Aox1, Apob, Apon, Arhgap11a, Arhgap35, Arhgap5, Arhgef3, Arid5b, Arl4d, Arl5b, Arrdc3, Asf1b, Atp5mc1, Aurka, Aurkb, B3galt1, Baiap3, Bcl2l2, Bcl6, Bex2, Birc5, Bnip3, Brwd3, Bub1, Bub1b, Bysl, C1s, C9, Camk1d, Cblb, Cchcr1, Ccna2, Ccnb1, Ccne1, Ccnf, Cdc14b, Cdc20, Cdc25b, Cdca2, Cdca3, Cdca8, Cdk1, Cdkn1a, Cdt1, Cecr2, Cenpt, Cenpu, Cenpw, Cep85l, Chaf1b, Chtf18, Cish, Ckap2, Clec2g, Clpx, Clspn, Mug6, Cpd, Cpeb4, Cped1, Cpne3, Cpt1a, Cpt1b, Cpz, Crebrf, Crip1, Cyp17a1, Cyp2a1, Cyp2a3, Cyp2c12, Cyp2c6, Cyp2d3, Cyp2e1, Cyp3a18, Cyp3a2, Cyp4a8, Cyp51, Cyp8b1, Cyyr1, Dbi, Dctpp1, Ddah1, Ddx39a, Ddx6, Dennd4c, Deptor, Dhcr7, Dlc1, Dlg1, Dlgap5, Dmxl1, Dnajc9, Dpy19l3, Dsg2, Dut, E2f1, Ech1, Edem1, Edem3, Ednrb, Egfr, Egln3, Egr1, Eme1, Epo, Erbb3, Erc1, Ern1, Ero1b, Ero1a, Errfi1, Esm1, Espl1, Ethe1, Etnppl, Ezh2, F11, F5 (PMID 32145629)
- Fads1, Fam111a, Retreg1, Fam149a, Tasor, Sack1d, Fancd2, Fasn, Fbxl17, Fcho2, Fdps, Fen1, Fgd4, Fndc10, Fndc3b, Fndc4, Fnip1, Fnip2, Foxa2, Foxo1, Fst, Gadd45g, Gale, Gbe1, Gins1, Gins4, Gjb2, Gjc3, Glb1l2, Gldc, Bicral, Grem2, Gsn, Gtse1, Gucy1b2, H2ax, Hacl1, Hbb-b1, Hdc, Hes1, Hipk3, Iars2, Igfbp1, Il18, Il1r1, Il6r, Ip6k2, Iqgap2, Iqgap3, Irf2bp2, Irs1, Irs2, Isyna1, Itch, Jcad, Kdm7a, Khnyn, Kif18b, Kif20a, Kif22, Kif4a, Kifc1, Klf12, Klf13, Klf15, Klf9, Klhl24, Kmo, Knstrn, Kpna2, Krt10, Lamp2, Lats1, Lepr, Lgr4, Lifr, Lmnb1, Lpin1, Lrba, Lrrc58, Lrrc8a, Lrrc8d, Lss, Map3k5, Marchf6, Marchf7, Mbnl1, Mbnl2, Mcc, Mcf2l, Mcm3, Mcm5, Mcm6, Mcm7, Med13l, Med14, Mef2a, Megf9, Melk, Met, Mfsd2a, Mgarp, Mia2, Mib1, Mid1ip1, Mif, Micos10, Mki67, Mlc1, Mob1b, Mpeg1, Msr1, Mtarc1, Mug2, Mmut, Mvk, Mxd3, N4bp2, Ncapg, Ncaph, Ncoa2, Nfia, Nid1, Nipal1, Nme1, Nop56, Nr0b2, Nr1d2, Nr3c1, Nr4a1, Nr5a2, Nuf2, Nusap1, Nxpe1, Onecut1, Oxr1, Pank3-ps1, Pbk, Pbld1, Pbsn, Pclaf, Pcmtd1, Pcna, Pcsk9, Pde4b, Pdgfrb, Pdk4, Per1, Per3, Pfkl (PMID 32145629)
- Pgls, Phgdh, Phip, Pim3, Pla2g12a, Plk1, Plxna2, Pmf1, Pmvk, Pnpla3, Pnrc1, Pold1, Por, Ppara, Ppargc1a, Ppp1r3c, Prc1, Prkacb, Cavin3, Prox1, Ptbp3, Ptprg, Ptprk, Pttg1, Rapgef4, Rasgef1b, Rbp7, Reep3, Reep4, Rest, Rfc2, Rfc3, Rfc4, Rfc5, Rgs4, Rnf125, Rnf152, Rock1, Rrm1, Rrm2, Rtp3, Sapcd2, Sash1, Scly, Sco2, Sds, Sec23a, Secisbp2l, Serpina3l, Serpine1, Sgpl1, Shmt2, Sigmar1, Sik1, Ska1, Ska3, Slc16a12, Slc25a1, Slc25a15, Slc25a22, Slc25a30, Slc2a1, Slc2a2, Slc30a10, Slc30a3, Slc35f5, Slc38a2, Slc3a2, Slc4a4, Slc6a6, Slc7a2, Slco1b2, Smarcb1, Smpdl3a, Snrpa, Snrpd1, Sntb1, Socs2, Sp3, Spag5, Spata13, Spc24, Spc25, Spink1, Spon2, Spopl, Ssu72, Stmn1, Sugct, Tab3, Tacc3, Tbc1d24, Tcf19, Tedc1, Tgfbr2, Thrb, Timp3, Tk1, Tlcd4, Tmed5, Tmem106b, Tmem176b, Tmem254, Tmem38b, Tmem97, Tnfrsf11a, Tns1, Tp53inp1, Tpx2, Traip, Trak1, Trim2, Trmt61a, Trpm7, Tsc22d3, Tshz1, Tsku, Tspo, Ttk, Tuba1a, Tuba1c, Tuba4a, Tubb2a, Tubb4b, Tubb5, Tubb6, Tymp, Ube2s, Ube2t, Ubr1, Ubr3, Upp2, Uqcc2, Usp2, Utrn, Vamp7, Vps13a, Wfdc21, Yod1, Ythdc2, Zbtb16, Zbtb41, Zc3h11a, Tut7, Zeb2, Zfp292, Zfp354a, Zfp36l1, Zfp395, Zfp770 (PMID 32145629)
- Zhx3, Zyg11b (PMID 32145629)
- Cyp1a1, Esr1, Esr2, Gclm, Gstm1, Hmox1, Nqo1, Pparg, Ugt1a1 (PMID 22389237)
- Ahr, Ahrr, Arnt, Arnt2, Gsta2, Nfe2l2 (PMID 24777823)
- Cyp11a1, H1f6, Hsd17b3, Hsd3b1, Star (PMID 36931579)
- Nos1, Nos2, Nos3, Pth1r, Vegfa (PMID 12810170)
- Drd3, Htr1b, Htr2a, Htr2c (PMID 12008023)
- C3, Pgr (PMID 18790044)
- Dio1 (PMID 32798586)
- Gja1 (PMID 20004189)
- Spp1 (PMID 19387089)

Estradiol results in increased expression of protein:
- Abhd14b, Acy1, Agxt, Ahsg, Ampd2, Apmap, Arcn1, Arvcf, Asgr1, Ass1, Atic, Atp1a1, Atp5f1c, mt-Atp8, Baat, Bhmt, C3h9orf50, Calm3, Cap1, Cct3, Cnbp, Col1a1, Copb1, Coro1a, Cps1, Cpt1a, Ccn2, Ctnnd1, Ctsz, Cwc25, Cyp4f1, Ddx3y, Dpp3, Eif3a, Eif3c, Eno1, Ephx1, Fabp7, Fahd1, Cyria, Fbp1, Fh, Gamt, Gatd3a, Gcdh, Gclc, Glyr1, Gnmt, Gpam, H1f2, H1f4, H1f5, H4f3, Hadh, Hao1, Hdhd3, Hist1h2bq, Hmgb2l2, Hmgcs2, Hmgn2-ps4, Hnrnpd, Hnrnpk, Hnrnpul2, Hrg, Hsd11b1, Hsd17b2, Hsp90ab1, Itga2b, Kcnk12, Lims1, Mogat3, Mpst, Myo1c, Ndufa8, Nnt, Pdia4, Pgrmc1, Plec, Pon1, Pspc1, Ptbp1, Rab10, Rhoc, Rpl23, Rpl23al1, Rpl27, Rps28-ps3, Serpina3c, Slc1a5, Slc25a10, Slc2a9, Sptan1, Srd5a1, Srsf4, Tecr, Tf, Tm9sf2, Tufm, Txnl1, Uba52, UGT2B17, Upb1, Ush1c, Usp36, Vcp, Vkorc1l1, Vsir, Wapl, Zmynd8 (PMID 32145629)
- Akt1, Gnrh1, Igf1, Igf1r, Mtor, Pik3cg (PMID 31212184)
- Esr2, Ndufb8, Prdx5, Uqcrc2 (PMID 22070562)
- Aqp1, Aqp2, Aqp5 (PMID 28341573)
- Bdnf, Ngf, Ntf3 (PMID 15570173)
- Ptger2, Ptger3, Ptger4 (PMID 22257560)
- Amh, Ar (PMID 29055809)
- Cd68, Mrc1 (PMID 29425760)
- Gh1, Prl (PMID 11408345)
- Hif1a, Rela (PMID 36774993)
- Il6, Vegfa (PMID 32228192)
- Klf4, Sod2 (PMID 21484412)
- Nos2, Nos3 (PMID 11583108)
- Slc9a2, Slc9a4 (PMID 23509787)
- Adra1b (PMID 18480251)
- Agtr2 (PMID 18388195)
- Aqp9 (PMID 17026757)
- Bcl2 (PMID 16951259)
- C3 (PMID 11086226)
- Ccnd1 (PMID 24236210)
- Chrna7 (PMID 21092740)
- Ckb (PMID 7839363)
- Clu (PMID 9037392)
- mt-Co1 (PMID 30194976)
- Crp (PMID 20838740)
- Cycs (PMID 15994367)
- Cyct (PMID 15545282)
- Cyp1b1 (PMID 8674863)
- Egfr (PMID 8888411)
- Elovl6 (PMID 23180365)
- Esr1 (PMID 15548368)
- Ezh2 (PMID 25088689)
- Fos (PMID 19022888)
- Grin1 (PMID 12411739)
- H2ax (PMID 23788033)
- Hspa1a (PMID 15860553)
- Inha (PMID 17532555)
- Ins1 (PMID 22101236)
- Kdr (PMID 9214597)
- Mki67 (PMID 16607101)
- Nppa (PMID 14718400)
- Oxtr (PMID 23664861)
- Pcna (PMID 16557470)
- Per1 (PMID 17761890)
- Pgr (PMID 12535155)
- Ppp1r9b (PMID 15802184)
- Rac1 (PMID 24231043)
- Rnf4 (PMID 14749358)
- S100g (PMID 12759100)
- Sdc3 (PMID 11024013)
- Slc1a2 (PMID 22645130)
- Slc1a3 (PMID 19453300)
- Slc22a19 (PMID 20865662)
- Slc24a3 (PMID 21104767)
- Slc5a5 (PMID 16954431)
- Slc6a3 (PMID 16451217)
- Tp53 (PMID 14685795)
- Tshb (PMID 32798586)
- Vdr (PMID 1315250)

Estradiol results in decreased expression of protein:
- Abce1, Acad11, Acat2l1, Acox1, Acta2, Actb, Ak2, Alb, Aldh16a1, Aldh2, Aldh4a1, Amy2a3, Antxr2, Anxa2, Anxa4, Atp5mg, Bhmt2, Cct4, Chdh, Cluh, Coro7, Cox6a1, Cpt2, Cyp8b1, mt-Cytb, Dbi, Ddx5, Decr1, Echdc2, Eci1, Eef2, Ehd4, Ehhadh, Eif3i, Fbn1, Fdps, Fga, Fgb, Fgg, Fth1, Ftl1, Gcn1, Gcshl1, Gstm7, Gys2, Hadha, Hal, Hba-a1, Hbb-bs, Hint1-ps1, Hnrnph1, Hpd, Idh1, Ilk, Ipo7, Itgb4, Kif20b, Kng2, Kng2l1, Kpnb1, Krt18, Lactb2, Lap3, Mrps5, Mt1a, Mt2, Ndufb9, Pbld1, Pc, Pck1, Pdia3, Pdia5, Pgm1, Phyh, Ppp4r3a, Psma2, Psmc6, Rbp2, Rdx, Rpl12, Rps11, Rps12, Rps14-ps7, Rps3, Sds, Sec23a, Sh3glb1, Shmt2, Srm, Ssr1, Stat6, Stoml2, Tagln2, Tat, Tfr2, Thrap3, Tkt, Tubb5, Uqcr10, Uqcrc2, Uqcrfs1, Vps35 (PMID 32145629)
- Ins1, Insr, Irs1, Pik3r1, Slc2a2 (PMID 22142692)
- Acp5, Bglap, Col1a1 (PMID 15917159)
- Bax, Casp3, Pawr (PMID 15964511)
- Cyp11a1, Cyp17a1, Star (PMID 20144698)
- Nqo1, Ogg1, Tp53 (PMID 24894866)
- Cat, Fmo1 (PMID 21966433)
- Fasn, Srebf1 (PMID 26164745)
- Nfe2l2, Sod3 (PMID 23027624)
- Nos2, Ptgs2 (PMID 16006544)
- Sirt1, Tnf (PMID 38166460)
- Adora1 (PMID 18950269)
- Esr1 (PMID 16002535)
- Esr2 (PMID 15548368)
- Fgf10 (PMID 15680359)
- Fshb (PMID 15936871)
- Htr1a (PMID 22265196)
- Igf1 (PMID 11408345)
- Kcnma1 (PMID 16102753)
- Lhb (PMID 16522720)
- Pcna (PMID 36931579)
- Pgr (PMID 17532555)
- Ppp1r9b (PMID 23054057)
- Pten (PMID 32228192)
- Rhoa (PMID 24231043)
- Scarb1 (PMID 17673517)
- Tgfb1 (PMID 7585526)
- Thbs1 (PMID 17283240)

Estradiol affects the expression of protein:
- Acaa2, Atp5pf, Col28a1, Ctnnbl1, Cyp2b1, Cyp2c22, Dmrtc2, Ech1, Echdc3, Eef1a1, Eif2s1, Epx, Fasn, Gckr, Gldc, Glyatl1, Grb10, H2ac1, Lrpap1, Med23, Nop56, Pcyt2, Pfkl, Pipox, Pitrm1, Prodh2, Rplp0, Rrbp1, Sfpq, Tmem205, Ttc38, Umps, Uox (PMID 32145629)
- Casp3, Esr1, Hmox1, Nfe2l2, Nqo1, Pcna, Pparg, Ptgs2 (PMID 22389237)
- Ahr (PMID 24777823)
- Esr2 (PMID 27463640)
- Gja1 (PMID 20004189)
- Pgr (PMID 18790044)
- Spp1 (PMID 19387089)
- Sycp3 (PMID 36931579)
- Th (PMID 16427766)

Estradiol results in increased activity of protein:
- Grm1, Grm2, Grm3 (PMID 15901789)
- Mapk1, Mapk3 (PMID 21152324)
- Calca (PMID 9887042)
- Casp3 (PMID 15545282)
- Cat (PMID 19526586)
- Ckb (PMID 17029789)
- Comt (PMID 20600213)
- Esr1 (PMID 11750080)
- Esr2 (PMID 11583108)
- Nqo1 (PMID 15212807)
- Slc9a1 (PMID 19111554)
- Sod1 (PMID 15820610)
- Sod2 (PMID 21966433)

Estradiol results in increased phosphorylation of protein:
- Mapk1, Mapk3 (PMID 15531431)
- Akt1 (PMID 15590986)
- Chek2 (PMID 23788033)
- Creb1 (PMID 15901789)
- Esr1 (PMID 17323972)
- Grin2b (PMID 20858508)

Estradiol results in decreased activity of protein:
- Cat (PMID 22142692)
- Dio1 (PMID 32798586)
- Gpt (PMID 15820610)
- Hsd11b1 (PMID 23814014)
- Kcnd3 (PMID 25231973)
- Slc22a3 (PMID 12181285)
- Sod3 (PMID 23027624)

Estradiol affects the localization of protein:
- Esr1, Esr2 (PMID 19479021)
